Pathway figure: Viral infection suppresses autophagy
Paper: Autophagy and Viral Infection. Jingrong Mao, et al. Autophagy Regulation of Innate Immunity. 2019;1209:55-78. PMC7122562, F2
Automatic matches of the figure's words to Homo sapiens gene names (unchecked): ULK1, IRS1, ATG3
Automatic matches of the figure's words to Mus musculus gene names (unchecked): Ulk1, Irs1, Atg3

Caption: Viral infection suppresses autophagy. Viruses have evolved a variety of strategies to escape or manipulate autophagic steps to benefit their own survival. HIV-1 envelope up-regulates the mTOR pathway in DCs, resulting in autophagy exhaustion which promotes cell-associated HIV-1 and transfer of HIV-1 infection to CD4 T cells. KSHV viral protein, v-GPCR which also modulates the mTOR signaling pathway. Besides activating mTOR, v-GPCR can mimic the cellular homolog GPCR and suppress autophagy by blocking the expression of ATG14L. ICP34.5 encoded by HSV-1, binds to Beclin-1 and inhibits autophagy function. And the mutant HSV-1 virus lacking the Beclin-1-binding domain of ICP34.5 cannot block autophagy in neurons. HCMV proteins, TRS1 and IRS1, suppress autophagosome biogenesis by interacting with Beclin-1. In addition, the anti-apoptotic protein, Bcl-2, interacts with the evolutionarily conserved autophagy protein, Beclin-1. The majority of members of the gamma-herpesvirus family encode and express vBcl-2, their cellular counterparts (cBCL-2), and inhibit autophagy by directly interacting with Beclin-1. Like KSHV encodes orf16 and MHV-68 produces M11. There is a checkpoint of the autophagy pathway in which cellular and KSHV FLIPs limit the Atg3-mediated step of LC3 conjugation to regulate autophagosome biogenesis. In addition, KSHV K7 protein interacts with the Rubicon autophagy protein and blocks the autophagosome maturation step by suppressing VPS34 enzymatic activity. Red line, inhibition; green line, promotion
